Relations of Homo sapiens dGDP(3-) in Recon X, through Pathway Commons
These relations were computed from reaction records, so a cited paper may support only one of the underlying steps.

dGDP(3-) is produced from 2'-deoxycytosine 5'-monophosphate(2-) [PMID 10462544, 11912132]; 2'-deoxyguanosine 5'-monophosphate(2-) [PMID 177353, 211390, 6248551, 8663313]; 2'-deoxyuridine [PMID 11812127]; adenosine [PMID 16816105]; cytidine 5'-monophosphate(2-) [PMID 10462544, 11912132]; dATP(4-) [PMID 1851158, 9488696, 10799505, 11277919, 12972261, 13211603 and 1 more]; dGTP [PMID 7050910, 9099850, 10462544, 11812127, 11912132, 16816105]; thioredoxin dithiol [PMID 14729598]; uridine 5'-monophosphate(2-) [PMID 10462544, 11912132].
dGDP(3-) is used to produce 2'-deoxycytosine 5'-monophosphate(2-) [PMID 10462544, 11912132]; 2'-deoxyguanosine 5'-monophosphate(2-) [PMID 177353, 211390, 6248551, 8663313]; 2'-deoxyuridine [PMID 11812127]; ATP(4-) [PMID 177353, 211390, 6248551, 8663313]; cytidine 5'-monophosphate(2-) [PMID 10462544, 11912132]; dATP(4-) [PMID 1851158, 9488696, 10799505, 11277919, 12972261, 13211603 and 1 more]; dGTP [PMID 1009117, 7050910, 7154942, 9099850, 10462544, 11812127 and 1 more]; pyruvate [PMID 1009117, 7154942]; thioredoxin dithiol [PMID 5553404, 5671058]; uridine 5'-monophosphate(2-) [PMID 10462544, 11912132].
dGDP(3-) reacts with ADP; CDP(3-) [PMID 10462544, 11912132]; UDP(3-) [PMID 10462544, 11912132]; dADP(3-); dCDP(3-) [PMID 10462544, 11912132]; dUMP(2-) [PMID 11812127]; phosphoenolpyruvate [PMID 1009117, 7154942]; thioredoxin disulfide [PMID 5553404, 5671058].